4-Vinylphenol (cpd03342) in ModelSEED biochemistry

formula C8H8O, charge 0, mass 120.0; SMILES C=Cc1ccc(O)cc1; InChIKey FUGYGGDSWSUORM-UHFFFAOYSA-N

Synonyms: 4-Hydroxystyrene; 4-ethenylphenol; 4-hydroxystyrene; p-Hydroxystyrene; p-Vinylphenol

KEGG C05627; MetaCyc CPD-1075; ChEBI 1883

Formed in:
- H+ + 4-Coumarate => CO2 + 4-Vinylphenol (rxn02118, EC 4.1.1.-)
Consumed in:
- NADH + H+ + 4-Vinylphenol => NAD + p-Ethylphenol (rxn25876, EC 1.1.1.-)